EC 6.3.2.12: dihydrofolate synthase (BRENDA) (part 2 of 2)
Reaction: ATP + 7,8-dihydropteroate + L-glutamate = ADP + phosphate + 7,8-dihydropteroylglutamate

Cheng, V.W.; Leung, K.S.; Kwok, J.S.; Leung, R.K.; Yang, K.Y.; Chan, R.C.; Kam, K.M.; Tsui, S.K. Phylogenetic and structural significance of dihydrofolate synthase (folC) mutations in drug-resistant Mycobacterium tuberculosis (2016), Microb. Drug Resist., 22, 545-551 .
Organisms: Mycobacterium tuberculosis, Mycobacterium tuberculosis ATCC 25618 / H37Rv
Protein: folC (I6Y0R5) [Mycobacterium tuberculosis, Mycobacterium tuberculosis ATCC 25618 / H37Rv]
Function: malfunction (mutations at residues E40, I43, and S150 can alter the structure of FolC's putative binding pocket, causing the PAS derivative to bind outside of the then deformed pocket) [Mycobacterium tuberculosis]; homology modeling of wild-type and mutated FolC, docking study using hydroxydihydropteroate, the metabolic derivative of para-aminosalicylic acid (PAS), to evaluate the binding affinity changes. Para-aminosalicylic acid (PAS) is an example of an anti-tuberculosis agent that blocks the folate pathway in Mycobacterium tuberculosis [Mycobacterium tuberculosis]
Variants: A132E (naturally occuring mutation in enzyme FolC in clinical isolates of drug-susceptible Mycobacterium tuberculosis) [Mycobacterium tuberculosis]; A171A (naturally occuring mutation in enzyme FolC in clinical isolates of drug-susceptible Mycobacterium tuberculosis) [Mycobacterium tuberculosis]; A420V (naturally occuring mutation in enzyme FolC in clinical isolates of both drug-resistant and drug-susceptible Mycobacterium tuberculosis) [Mycobacterium tuberculosis]; A457V (naturally occuring mutation in enzyme FolC in clinical isolates of drug-resistant Mycobacterium tuberculosis) [Mycobacterium tuberculosis]; D111A (naturally occuring mutation in enzyme FolC in clinical isolates of drug-resistant Mycobacterium tuberculosis) [Mycobacterium tuberculosis]; D135A (naturally occuring mutation in enzyme FolC in clinical isolates of drug-resistant Mycobacterium tuberculosis) [Mycobacterium tuberculosis]; D324G (naturally occuring mutation in enzyme FolC in clinical isolates of drug-susceptible Mycobacterium tuberculosis) [Mycobacterium tuberculosis]; D384A (naturally occuring mutation in enzyme FolC in clinical isolates of drug-susceptible Mycobacterium tuberculosis) [Mycobacterium tuberculosis]; E153A (naturally occuring mutation in enzyme FolC in clinical isolates of drug-resistant Mycobacterium tuberculosis) [Mycobacterium tuberculosis]; E153G (naturally occuring mutation in enzyme FolC in clinical isolates of drug-resistant Mycobacterium tuberculosis) [Mycobacterium tuberculosis]; E40G (naturally occuring mutation in enzyme FolC in clinical isolates of drug-resistant Mycobacterium tuberculosis) [Mycobacterium tuberculosis]; E40K (naturally occuring mutation in enzyme FolC in clinical isolates of drug-resistant Mycobacterium tuberculosis) [Mycobacterium tuberculosis]; E434Q (naturally occuring mutation in enzyme FolC in clinical isolates of drug-resistant Mycobacterium tuberculosis) [Mycobacterium tuberculosis]; F461F (naturally occuring mutation in enzyme FolC in clinical isolates of drug-susceptible Mycobacterium tuberculosis) [Mycobacterium tuberculosis]; G112S (naturally occuring mutation in enzyme FolC in clinical isolates of drug-resistant Mycobacterium tuberculosis) [Mycobacterium tuberculosis]; G284G (naturally occuring mutation in enzyme FolC in clinical isolates of drug-resistant Mycobacterium tuberculosis) [Mycobacterium tuberculosis]; G422G (naturally occuring mutation in enzyme FolC in clinical isolates of drug-resistant Mycobacterium tuberculosis) [Mycobacterium tuberculosis]; I43A (naturally occuring mutation in enzyme FolC in clinical isolates of drug-resistant Mycobacterium tuberculosis) [Mycobacterium tuberculosis]; I43F (naturally occuring mutation in enzyme FolC in clinical isolates of drug-resistant Mycobacterium tuberculosis) [Mycobacterium tuberculosis]; I43S (naturally occuring mutation in enzyme FolC in clinical isolates of drug-resistant Mycobacterium tuberculosis) [Mycobacterium tuberculosis]; I43T (naturally occuring mutation in enzyme FolC in clinical isolates of drug-resistant Mycobacterium tuberculosis) [Mycobacterium tuberculosis]; I43V (naturally occuring mutation in enzyme FolC in clinical isolates of drug-resistant Mycobacterium tuberculosis) [Mycobacterium tuberculosis]; phylogenetic and structural significance of mutations in gene folC in drug-resistant Mycobacterium tuberculosis, overview. Genotyping of 254 clinical isolates. Enzyme residues E40, I43, S150, and E153 are the most frequently affected amino acid residues in resistant isolates with mutant enzymes, distribution of mutations in the genome-based phylogenetic tree, overview. Mutations at E40, I43, and S150 can alter the structure of the FolC putative binding pocket, causing the PAS derivative to bind outside of the then deformed pocket [Mycobacterium tuberculosis]; P21L (naturally occuring mutation in enzyme FolC in clinical isolates of drug-susceptible Mycobacterium tuberculosis) [Mycobacterium tuberculosis]; P356L (naturally occuring mutation in enzyme FolC in clinical isolates of drug-susceptible Mycobacterium tuberculosis) [Mycobacterium tuberculosis]
Variants: P8P (naturally occuring mutation in enzyme FolC in clinical isolates of drug-susceptible Mycobacterium tuberculosis) [Mycobacterium tuberculosis]; P9P (naturally occuring mutation in enzyme FolC in clinical isolates of drug-susceptible Mycobacterium tuberculosis) [Mycobacterium tuberculosis]; R268R (naturally occuring mutation in enzyme FolC in clinical isolates of drug-resistant Mycobacterium tuberculosis) [Mycobacterium tuberculosis]; R410W (naturally occuring mutation in enzyme FolC in clinical isolates of drug-resistant Mycobacterium tuberculosis) [Mycobacterium tuberculosis]; R49G (naturally occuring mutation in enzyme FolC in clinical isolates of drug-susceptible Mycobacterium tuberculosis) [Mycobacterium tuberculosis]; S150G (naturally occuring mutation in enzyme FolC in clinical isolates of drug-resistant Mycobacterium tuberculosis) [Mycobacterium tuberculosis]; S335I (naturally occuring mutation in enzyme FolC in clinical isolates of drug-resistant Mycobacterium tuberculosis) [Mycobacterium tuberculosis]; V256A (naturally occuring mutation in enzyme FolC in clinical isolates of drug-resistant Mycobacterium tuberculosis) [Mycobacterium tuberculosis]
Cloning: gene folC, DNA and amino acid sequence determination and analysis, genetic structure and sequence comparisons, genotyping of 254 clinical isolates, phylogenetic analysis [Mycobacterium tuberculosis]
Names used: FolC [Mycobacterium tuberculosis]; LH57_13380 (gene name, UniProt) [Mycobacterium tuberculosis]; Rv2447c [Mycobacterium tuberculosis]